Coenzyme A biosynthesis in Hahella chejuensis (strain KCTC 2396)

Class: Cofactor biosynthesis

Sub-pathway: CoA from (R)-pantothenate
Step 1 of 5: Type III pantothenate kinase, gene coaX (HCH_06233), UniProt Q2S8Z5, EC 2.7.1.33
  (R)-pantothenate + ATP = (R)-4'-phosphopantothenate + ADP + H(+) [RHEA:16373]
  Cofactors: NH4(+), K(+)
  Location: Cytoplasm
  Evidence for the pathway: by sequence model
Step 4 of 5: Phosphopantetheine adenylyltransferase, gene coaD (HCH_01010), UniProt Q2SN79, EC 2.7.7.3
  (R)-4'-phosphopantetheine + ATP + H(+) = 3'-dephospho-CoA + diphosphate [RHEA:19801]
  Cofactors: Mg(2+)
  Location: Cytoplasm
  Evidence for the pathway: by sequence model
Step 5 of 5: Dephospho-CoA kinase, gene coaE (HCH_05281), UniProt Q2SBL9, EC 2.7.1.24
  3'-dephospho-CoA + ATP = ADP + CoA + H(+) [RHEA:18245]
  Location: Cytoplasm
  Evidence for the pathway: by sequence model
